Pathway figure: Fas-signaling pathways in relation to the cytoskeletal networks, the Golgi-sorting compartment, and the surface membrane
Paper: Simple epithelium keratins 8 and 18 provide resistance to Fas-mediated apoptosis. The protection occurs through a receptor-targeting modulation. Stéphane Gilbert, et al. J Cell Biol. 2001 Aug 20;154(4):763-774. PMC2196458, Figure 7
Possible Homo sapiens genes, matched automatically to the figure's text: EGFR, EGF, GC, BID, FADD, FAS

Caption: Schematic representation of the relevant components of the Fas-signaling pathways in relation to the cytoskeletal networks, the Golgi-sorting compartment, and the surface membrane. In simple epithelial cells like hepatocytes K8/K18, IFs and fibrillar actin (FA) are largely localized underneath the surface membrane, whereas microtubules (MT) extend throughout the cytoplasm. The Golgi compartment (GC), next to the nucleus (N) and the endoplasmic reticulum (not shown), is involved in the sorting out of the newly synthesized receptors, such as Fas and EGF Receptor (EGFR), before their targeting to appropriate membrane portions, via a microtubule-dependent process. A look at the steps of Fas-mediated apoptosis indicates that, once the receptor has properly reached the surface membrane, the intensity of the Fas activation becomes dependent on the density of the receptor and on its degree of clustering, an actin-dependent process. Stimulation by FasL leads to Fas trimerization and death-inducing signaling complex formation, which in turn can activate two distinct caspase-signaling pathways classified as type I and type II, respectively. Hepatocytes correspond to type II cells, and accordingly, a large part of the death signaling occurs via the release of cytochrome C (Cyto C) and subsequently the activation of procaspase-9, and so on. EGF provides protection against Fas-mediated apoptosis via an activation of the Akt pathway that leads to the inhibition of caspase-9. c-FLIP, a labile protective protein homologous to caspase but exhibiting an inactive catalytic site, regulates death receptor–mediated apoptosis. Significantly, the results reported here suggest that K8/K18 largely modulate the Fas density at the hepatocyte surface, in a manner that depends on the participation of microtubules. This dynamic interplay may involve a contribution of plectin, a known integrator of the cytoskeletal networks in many cell types.
